acemetacin
Mus musculus, Comparative Toxicogenomics Database, MeSH C026784

Acemetacin results in decreased activity of protein:
- Glo1 (PMID 17243824)
